MNXR145561: murein crosslinking transpeptidase 1A:(A2pm->D-ala) (periplasm)

Reaction: D-alanine + two disacharide linked murein units, pentapeptide crosslinked tetrapeptide (A2pm->D-ala) (middle of chain) = peptidoglycan dimer with pentapeptide stems (meso-diaminopimelate containing)
Not balanced or not checked.
Compounds:
- D-alanine (MNXM1105731; chebi:57416), C3H7NO2, charge 0, SMILES C[C@@H]([NH3+])C(=O)[O-]
- two disacharide linked murein units, pentapeptide crosslinked tetrapeptide (A2pm->D-ala) (middle of chain) (MNXM88338; metacycM:CPD0-2278), C77H121N15O40, charge 0, SMILES CC(=O)NC1=COC(CO)C2OC3OC(CO)C(OC4OC(CO)C(OC5OC(CO)C(O)C(O)C5NC(C)=O)C(OC(C)C(=O)NC(C)C(=O)NC(CCC(=O)O)C(=O)NC(CCCC(N)C(=O)O)C(=O)NC(C)C(=O)NC(C(=O)O)CCCC(C(=O)NC(C)C(=O)NC(C)C(=O)O)NC(=O)C(CCC(=O)O)NC(=O)C(C)NC(=O)C(C)OC12)C4NC(C)=O)C(O)C3NC(C)=O
- peptidoglycan dimer with pentapeptide stems (meso-diaminopimelate containing) (MNXM741012; metacycM:CPD0-2283), C80H126N16O43, charge -4, SMILES CC(=O)N[C@@H]1[C@@H](O[C@H](C)C(=O)N[C@@H](C)C(=O)N[C@H](CCC(=O)N[C@@H](CCC[C@@H]([NH3+])C(=O)[O-])C(=O)N[C@H](C)C(=O)N[C@H](C)C(=O)[O-])C(=O)[O-])[C@H](O[C@@H]2O[C@H](CO)[C@@H](OC3O[C@H](CO)[C@@H](O[C@@H]4O[C@H](CO)[C@@H](O)[C@H](O)[C@H]4NC(C)=O)[C@H](O[C@H](C)C(=O)N[C@@H](C)C(=O)N[C@H](CCC(=O)N[C@@H](CCC[C@@H]([NH3+])C(=O)[O-])C(=O)N[C@H](C)C(=O)N[C@H](C)C(=O)[O-])C(=O)[O-])[C@H]3NC(C)=O)[C@H](O)[C@H]2NC(C)=O)[C@@H](CO)O[C@@H]1O

The same reaction in each source database:
- ModelSEED rxn08887 (murein crosslinking transpeptidase 1A:(A2pm->D-ala) (periplasm); MCTP1App; murein crosslinking transpeptidase 1A:(A2pm->D-ala)): two linked disacharide pentapeptide murein units (uncrosslinked, middle of chain) = D-Alanine + two disacharide linked murein units, pentapeptide crosslinked tetrapeptide (A2pm->D-ala) (middle of chain)
